Pathway figure: DSB repair pathways and small-molecule inhibitorsThe repair of DSBs follows three major pathways: HDR, NHEJ, MMEJ
Paper: Off-target effects in CRISPR-Cas genome editing for human therapeutics: Progress and challenges. Nechama Kalter, et al. Mol Ther Nucleic Acids. 2025 Sep 09;36(3). PMC12329535, F2
Automatic matches of the figure's words to Homo sapiens gene names (unchecked): HMCES, PNKP, POLQ, PAXX, PARP1, FEN1, BRCA1, BLM, RAD51, XRCC1, PALB2, LIG3

Caption: DSB repair pathways and small-molecule inhibitorsThe repair of DSBs follows three major pathways: HDR, NHEJ, MMEJ. (A) In the HDR pathway, MRN and CtIP initiate DNA end resection; RAD51 then replaces RPA on single-stranded DNA, enabling homology-based strand invasion and template-directed repair. HDR inhibitors include AICAR and B02, targeting RAD52 and RAD51, respectively. (B) In the NHEJ repair pathway, Ku70/Ku80 binds to DNA ends, DNA-protein kinase catalytic subunit promotes end processing if needed, and XRCC4-DNA ligase IV complex seals the DNA break. (C) In the MMEJ pathway, PARP-1 competes with Ku70/80 for DSB binding, MRN/CtIP mediates limited resection, and POLQ aligns microhomologous sequences, facilitating error-prone synthesis and repair by the LIG3/XRCC1 complex. Created with BioRender.com
